Possible Homo sapiens genes, matched automatically to the figure's text: PRR9, PSD4, ELF3, PORCN, PRR5, TRNT1, PRR7

Caption: A proposed model for interplaying between circadian clock and leaf senescence in Arabidopsis. CCA1, one of core components of plant circadian oscillator, regulates age dependent leaf senescence by inhibiting ORE1 and activating GLK2 at the transcript level. Evening Complex (EC) modulates Jasmonate-induced leaf senescence through transcriptionally repressing MYC2, an essential component of JA signaling pathway to trigger leaf senescence. TIC, which regulates circadian rhythm with unknown mechanism, can modulate protein abundance of MYC2 with an unclear post-translational mechanism. ELF3 also regulates dark induced leaf senescence (DIS) through ORE1-dependent pathway by transcriptionally repressing PIF4. Whether other circadian clock components, such as Pseudo Response Regulators, are engaged into the regulation of leaf senescence awaits to be further investigated.
Paper: Cross Regulatory Network Between Circadian Clock and Leaf Senescence Is Emerging in Higher Plants. Yan Wang, et al. Front Plant Sci. 2018;9:700. PMC6001512, FIGURE 1
Pathway figure: Circadian clock and leaf senescence in Arabidopsis
